A human disease entry

Genes:
- NFATC2 (nuclear factor of activated T cells 2)

Networks:
- Efferocytosis (nt06535)

This disease is Joint contracture, osteochondromas, and B-cell lymphoma.
KEGG disease H02664
Category: Cancer

Joint contracture, osteochondromas, and B-cell lymphoma (JCOSL) is caused by complete deficiency of nuclear factor of activated T cells 1 (NFAT1). NFAT1 is encoded by NFATC2, and mediates calcium-calcineurin signals that drive cell activation, proliferation, and survival.

Classification:
- Human diseases in ICD-11 classification > 02 Neoplasms > Neoplasms of haematopoietic or lymphoid tissues > Mature B-cell neoplasms > 2A86  B-cell lymphoma, mixed features
- Pathway-based classification of diseases > Cellular process > nt06535  Efferocytosis

Cross-references:
- ICD-11: 2A86
- OMIM: 620232

References:
- Sharma M et al. Human complete NFAT1 deficiency causes a triad of joint contractures, osteochondromas, and B-cell malignancy. Blood 140:1858-1874 (2022) doi:10.1182/blood.2022015674
